DDC (Homo sapiens): relations recorded in Comparative Toxicogenomics Database
Gene-to-gene relations here were derived automatically, often by joining two papers through a shared chemical. They need not mean that one gene acts on the other.

DDC changes the state of APP [PMID 11445284, 22906069]; AS3MT [PMID 11445284, 22955273, 24124590, 25349987]; BID [PMID 11445284, 25888188]; CASP3 [PMID 11445284, 29250709, 31885769]; CCL5 [PMID 11445284, 16225753]; CCNA1 [PMID 11445284, 17698632]; CXCL8 [PMID 11445284, 16715183]; DNMT1 [PMID 11445284, 22558281]; ESR1 [PMID 11445284, 22558281]; H3-4 [PMID 11445284, 17698632]; H4C1 [PMID 11445284, 17698632]; H4C11 [PMID 11445284, 17698632]; H4C12 [PMID 11445284, 17698632]; H4C13 [PMID 11445284, 17698632]; H4C14 [PMID 11445284, 17698632]; H4C15 [PMID 11445284, 17698632]; H4C16 [PMID 11445284, 17698632]; H4C2 [PMID 11445284, 17698632]; H4C3 [PMID 11445284, 17698632]; H4C4 [PMID 11445284, 17698632]; H4C5 [PMID 11445284, 17698632]; H4C6 [PMID 11445284, 17698632]; H4C8 [PMID 11445284, 17698632]; H4C9 [PMID 11445284, 17698632]; HSPA9 [PMID 11445284, 33751715].
DDC changes the state of ITPR1 [PMID 11445284, 33751715]; MAPK1 [PMID 11445284, 15983038]; MAPK3 [PMID 11445284, 15983038]; MECP2 [PMID 11445284, 17698632]; MTR [PMID 11445284, 17477549]; PRDM7 [PMID 11445284, 27129774]; PTGS2 [PMID 11445284, 25888188]; PTK2 [PMID 11445284, 16715183, 17869084, 19343037, 20305681, 21237187 and 1 more]; RELA [PMID 11445284, 25888188]; RIPK1 [PMID 11445284, 24224954]; SMYD2 [PMID 11445284, 21782458]; SP1 [PMID 11445284, 15983038]; VDAC1 [PMID 11445284, 33751715]; XBP1 [PMID 11445284, 27064126].
DDC controls production of S-Adenosyl-L-methionine [PMID 11445284]; homocysteine [PMID 11445284].
DDC has its state changed by CYP2B6 [PMID 20709133, 22281205, 35151785]; CYP3A4 [PMID 20709133, 35151785]; PDXK [PMID 18346762, 35151785].
DDC is affected by 2,3,7,8-tetrachlorodibenzodioxine [PMID 19490992, 19770486, 19933214, 20106945, 20959002, 21215274 and 5 more]; 2-Amino-3-methyl-9H-pyrido[2,3-b]indole [PMID 2243617]; 2-palmitoylglycerol [PMID 37199045]; Copper [PMID 20971185]; Glyphosate; L-dopa; Mipafox; N(alpha)-methyl-L-tryptophan [PMID 31054353]; N-Nitrosopyrrolidine [PMID 32234424]; N-nitrosodiethylamine [PMID 21527772]; O-methyleugenol [PMID 32234424]; PhIP [PMID 2243617]; Resveratrol [PMID 18586690]; Securinine [PMID 32662633]; Soman; VX nerve agent; aflatoxin B1 [PMID 20106945, 21632981, 21641981, 22100608, 27153756]; all-trans-retinoic acid [PMID 16604517, 20530235, 21934132, 23724009]; antimycin A [PMID 34642769]; atrazine [PMID 22378314, 27413107]; azathioprine [PMID 22623647]; belinostat [PMID 27188386]; benserazide; benzo[a]pyrene [PMID 17879257, 19770486, 20106945, 21632981, 22316170, 22610609 and 3 more]; bisphenol A [PMID 21786754, 30903817, 31601247].
DDC is affected by carbidopa; chlorpyrifos; cisplatin [PMID 34560070]; copper(II) sulfate [PMID 19549813]; cyclosporin A [PMID 20106945, 21632981, 25562108, 27989131]; deguelin [PMID 33512557, 34642769]; diazinon; diisopropyl fluorophosphate; dioxygen [PMID 19695866]; entinostat [PMID 27188386]; fenpyroximate [PMID 34642769]; fulvestrant [PMID 31601247]; genistein [PMID 15378649]; isotretinoin [PMID 20436886]; malathion [PMID 37047231]; menadione [PMID 20044591]; paracetamol [PMID 29067470, 33387578]; paraoxon; picoxystrobin [PMID 33512557, 34642769]; propanal [PMID 26079696]; pyridoxal 5'-phosphate; pyrimidifen [PMID 34642769]; quercetin [PMID 21632981]; rotenone [PMID 34642769]; sarin [PMID 19522546].
DDC is affected by sarpogrelate [PMID 34560070, 35202708]; silicon dioxide [PMID 25895662]; tebufenpyrad [PMID 34642769]; tetrachloromethane [PMID 35202708]; thapsigargin [PMID 22378314]; thifluzamide [PMID 33512557]; tunicamycin [PMID 22378314]; urethane [PMID 28818685]; valproic acid [PMID 25979313]; vorinostat [PMID 27188386]; zearalenone [PMID 24412706].